Organism: Synechocystis sp. (strain ATCC 27184 / PCC 6803 / Kazusa)

Sub-pathway: GMP from XMP (L-Gln route)
Step 1 of 1: GMP synthase [glutamine-hydrolyzing], gene guaA (slr0213), UniProt P49057, EC 6.3.5.2
  XMP + L-glutamine + ATP + H2O = GMP + L-glutamate + AMP + diphosphate + 2 H(+) [RHEA:11680]

Pathway: GMP biosynthesis (purine metabolism) in Synechocystis sp. (strain ATCC 27184 / PCC 6803 / Kazusa).
